Organism: Mus musculus
Source: miRTarBase
Content: experimentally tested microRNA to target interactions; genes are those of the organism named

Weak evidence from HITS-CLIP, PMID 21258322 (2):
Mrpl45, Tmem245

Weak evidence from HITS-CLIP, PMID 23142080 (3):
- Asprv1 (aspartic peptidase, retroviral-like 1)
- Stk32b (serine/threonine kinase 32B)
- Tapt1 (transmembrane anterior posterior transformation 1)

microRNA: mmu-miR-871-3p
